Coenzyme A biosynthesis in Legionella pneumophila (strain Lens)

Class: Cofactor biosynthesis

Sub-pathway: CoA from (R)-pantothenate
Step 1 of 5: Type III pantothenate kinase, gene coaX (lpl0943), UniProt Q5WXZ6, EC 2.7.1.33
  (R)-pantothenate + ATP = (R)-4'-phosphopantothenate + ADP + H(+) [RHEA:16373]
  Cofactors: NH4(+), K(+)
  Location: Cytoplasm
  Function: Catalyzes the phosphorylation of pantothenate (Pan), the first step in CoA biosynthesis.
  Evidence for the pathway: by sequence model
Step 4 of 5: Phosphopantetheine adenylyltransferase, gene coaD (lpl0590), UniProt Q5WYZ4, EC 2.7.7.3
  (R)-4'-phosphopantetheine + ATP + H(+) = 3'-dephospho-CoA + diphosphate [RHEA:19801]
  Cofactors: Mg(2+)
  Location: Cytoplasm
  Function: Reversibly transfers an adenylyl group from ATP to 4'-phosphopantetheine, yielding dephospho-CoA (dPCoA) and pyrophosphate.
  Evidence for the pathway: by sequence model
Step 5 of 5: Dephospho-CoA kinase, gene coaE (lpl1561), UniProt Q5WW92, EC 2.7.1.24
  3'-dephospho-CoA + ATP = ADP + CoA + H(+) [RHEA:18245]
  Location: Cytoplasm
  Function: Catalyzes the phosphorylation of the 3'-hydroxyl group of dephosphocoenzyme A to form coenzyme A.
  Evidence for the pathway: by sequence model
